DDX21 (DEAD (Asp-Glu-Ala-Asp) box polypeptide 21)
Signalling relations curated in SPIKE. Organism: Homo sapiens.

Member of: DEAD (family)
Upstream: ATM regulates (effect not stated) DDX21 by phosphorylation
Interacts with: MAP3K14 (Y2H) [PMID 14743216, 17145710]; PSTPIP1 (Y2H) [PMID 17145710, 17353931]; DHX37 (IP) [PMID 17353931]; MRPS14 (IP) [PMID 17353931]; MRPS25 (IP) [PMID 17353931]; DDX21 (IP) [PMID 17353931]; DDX21 (IP) [PMID 17353931]; TOP2A (Y2H) [PMID 17145710]; TOP1 (Y2H) [PMID 17145710]; TRAF6 (Y2H) [PMID 17145710]; USP33 (Y2H) [PMID 16169070]; TBC1D4 (IP) [PMID 17353931]; SRPK1 (Y2H) [PMID 17145710]; SSRP1 (Y2H) [PMID 17145710]; CDC42BPB (Y2H) [PMID 17145710]; HLA-B (Y2H) [PMID 17145710]; NFKB2 (Y2H) [PMID 14743216, 17145710]; FURIN (IP) [PMID 17353931]; IKBKE (Y2H) [PMID 17145710]; PRKAB1 (Y2H) [PMID 17145710]; CSH1 (Y2H) [PMID 17145710]; DCHS1 (IP) [PMID 17353931]; MED19 (Y2H) [PMID 17145710]; RTCA (Y2H) [PMID 17145710, 17353931]; DHX9 (Y2H) [PMID 17145710]
Interacts with: SPCS2 (IP) [PMID 17353931]; HECTD1 (IP) [PMID 17353931]; SMNDC1 (Y2H) [PMID 17145710, 17353931]; H2BC4 (IP) [PMID 17353931]; RRP12 (IP) [PMID 17353931]; PELP1 (IP) [PMID 17353931]; MCC (Y2H) [PMID 17145710]; LYAR (IP) [PMID 17353931]; GNL2 (IP) [PMID 17353931]; JUN [PMID 11823437]; RELA (Y2H) [PMID 14743216, 17145710]; RPS3A (IP) [PMID 17353931]; RPL32 (IP) [PMID 17353931]; ERRFI1 (IP) [PMID 17353931]; HNRNPC (Y2H) [PMID 17145710]; MRPS34 (IP) [PMID 17353931]; MRPS9 (IP) [PMID 17353931]; MRPS5 (IP) [PMID 17353931]; MRPS24 (IP) [PMID 17353931]